fidarestat
Rattus norvegicus, Comparative Toxicogenomics Database, MeSH C077139

Fidarestat results in decreased activity of protein:
- Akr1b15 (PMID 18845131)
